# KIN17-PCNA-RPA70 complex

Organism: Homo sapiens

## Subunits
DNA/RNA-binding protein KIN17 (KIN, UniProt O60870). Involved in DNA replication and the cellular response to DNA damage. May participate in DNA replication factories and create a bridge between DNA replication and repair mediated by high molecular weight complexes. May play a role in illegitimate recombination and regulation of gene expression. May participate in mRNA processing. Binds, in vitro, to double-stranded DNA. Also shown to bind preferentially to curved DNA in vitro and in vivo (By similarity). Binds via its C-terminal domain to RNA in vitro.
Proliferating cell nuclear antigen (PCNA, UniProt P12004)
Replication protein A 70 kDa DNA-binding subunit (RPA1, UniProt P27694). As part of the heterotrimeric replication protein A complex (RPA/RP-A), binds and stabilizes single-stranded DNA intermediates, that form during DNA replication or upon DNA stress. It prevents their reannealing and in parallel, recruits and activates different proteins and complexes involved in DNA metabolism. Thereby, it plays an essential role both in DNA replication and the cellular response to DNA damage (PubMed:9430682). In the cellular response to DNA damage, the RPA complex controls DNA repair and DNA damage checkpoint activation. Through recruitment of ATRIP activates the ATR kinase a master regulator of the DNA damage response (PubMed:24332808). It is required for the recruitment of the DNA double-strand break repair factors RAD51 and RAD52 to chromatin in response to DNA damage (PubMed:17765923). Also recruits to sites of DNA damage proteins like XPA and XPG that are involved in nucleotide excision repair and is required for this mechanism of DNA repair (PubMed:7697716). Plays also a role in base excision repair (BER) probably through interaction with UNG (PubMed:9765279). Through RFWD3 may activate CHEK1 and play a role in replication checkpoint control. Also recruits SMARCAL1/HARP, which is involved in replication fork restart, to sites of DNA damage. May also play a role in telomere maintenance (PubMed:17959650). As part of the alternative replication protein A complex, aRPA, binds single-stranded DNA and probably plays a role in DNA repair. Compared to the RPA2-containing, canonical RPA complex, may not support chromosomal DNA replication and cell cycle progression through S-phase. The aRPA may not promote efficient priming by DNA polymerase alpha but could support DNA synthesis by polymerase delta in presence of PCNA and replication factor C (RFC), the dual incision/excision reaction of nucleotide excision repair and RAD51-dependent strand exchange (PubMed:19996105).